PLXNA4: pathway-derived functional interactions
Reactome functional interaction network. Organism: Homo sapiens.

PLXNA4 acts on [catalysis, same complex, shared input] CDK5, CDK5R1, CRMP1, DPYSL2, DPYSL3, DPYSL4, DPYSL5.
PLXNA4 acts on [catalysis] LIMK1, RRAS.
PLXNA4 is acted on by [catalysis, same complex, shared input] FES.
PLXNA4 is acted on by [catalysis] GSK3B.
PLXNA4 is functionally linked, without direction, to [same complex, shared input] FARP2, NRP1, PAK1, PAK2, PAK3, RAC1, RND1, SEMA3A, SEMA6A.
PLXNA4 is functionally linked, without direction, to [same complex] FYN.